Pathway figure: Integration of Transcriptomic and Proteomic Analyses Reveals New Insights into the Regulation of Immune Pathways in Midgut of Samia ricini upon SariNPV Infection
Paper: Integration of Transcriptomic and Proteomic Analyses Reveals New Insights into the Regulation of Immune Pathways in Midgut of Samia ricini upon SariNPV Infection. Gang Li, et al. Insects. 2022 Mar;13(3):294. PMC8949121, F7

Caption: DEPs involved in the JAK-STAT signaling pathway. The two vertical gray lines on the left represent the cell membrane, the solid line is the activation effect, and the dotted line is the indirect effect.
